RHEA:43980: hexadecanoate + NADPH + O2 + H(+) = 15-hydroxyhexadecanoate + NADP(+) + H2O

Left side:
- hexadecanoate: CHEBI:7896; formula C16H31O2, charge -1; SMILES CCCCCCCCCCCCCCCC(=O)[O-]
- NADPH [NADPH(4−)]: CHEBI:57783; formula C21H26N7O17P3, charge -4; SMILES NC(=O)C1=CN([C@@H]2O[C@H](COP(=O)([O-])OP(=O)([O-])OC[C@H]3O[C@@H](n4cnc5c(N)ncnc54)[C@H](OP(=O)([O-])[O-])[C@@H]3O)[C@@H](O)[C@H]2O)C=CC1
- O2 [dioxygen]: CHEBI:15379; formula O2, charge 0; SMILES O=O
- H(+) [hydron]: CHEBI:15378; formula H, charge 1; SMILES [H+]
Right side:
- 15-hydroxyhexadecanoate [15-hydroxypalmitate]: CHEBI:83936; formula C16H31O3, charge -1; SMILES CC(O)CCCCCCCCCCCCCC(=O)[O-]
- NADP(+) [NADP(3−)]: CHEBI:58349; formula C21H25N7O17P3, charge -3; SMILES NC(=O)c1ccc[n+]([C@@H]2O[C@H](COP(=O)([O-])OP(=O)([O-])OC[C@H]3O[C@@H](n4cnc5c(N)ncnc54)[C@H](OP(=O)([O-])[O-])[C@@H]3O)[C@@H](O)[C@H]2O)c1
- H2O [water]: CHEBI:15377; formula H2O, charge 0; SMILES O
Reaction SMILES (left to right): CCCCCCCCCCCCCCCC(=O)[O-].NC(=O)C1=CN([C@@H]2O[C@H](COP(=O)([O-])OP(=O)([O-])OC[C@H]3O[C@@H](N4C=NC5=C4N=CN=C5N)[C@H](OP(=O)([O-])[O-])[C@@H]3O)[C@@H](O)[C@H]2O)C=CC1.O=O.[H+]>>CC(O)CCCCCCCCCCCCCC(=O)[O-].NC(=O)C1=CC=C[N+]([C@@H]2O[C@H](COP(=O)([O-])OP(=O)([O-])OC[C@H]3O[C@@H](N4C=NC5=C4N=CN=C5N)[C@H](OP(=O)([O-])[O-])[C@@H]3O)[C@@H](O)[C@H]2O)=C1.[H]O[H]
Status: approved, chemically balanced.

Literature: PMID:19933331
